The Potential of 11C-acetate PET for Monitoring the Fatty Acid Synthesis Pathway in Tumors.
The Potential of 11C-acetate PET for Monitoring the Fatty Acid Synthesis Pathway in Tumors. Laura M. DeFord-Watts, et al. Curr Pharm Biotechnol. ;14(3):300-312. PMC3837380, Fig. 7

Receptor tyrosine kinase (RTK) signaling can lead to the induction of the PI3K/AKT, PKA, and Ras/MAPK pathways. Aberrant signaling through these pathways leads to the overexpression of FASN due to transcriptional (TC) or translational regulation (TL). Androgen binding to the androgen receptor (AR) increased FASN expression. De-ubiquitination stabilizes FASN protein levels to promote cellular survival.

Text mining of the figure suggests these Homo sapiens genes: FASN, AR, MTOR
